A human gene variant entry

Variations
* mutations; OmimVar: 605232

Networks
* Hormone/cytokine signaling (nt06325)

Diseases
* Renal tubular acidosis type 4 (H00243)

The variant described above: WNK1 gain of function mutation
KEGG variant 65125v2, Homo sapiens
Type: Gain of function
Gene: WNK1  serine/threonine-protein kinase WNK1 isoform 1

References
* Wilson FH et al. Human hypertension caused by mutations in WNK kinases. Science 293:1107-12 (2001) PMID:11498583
